Type: protein
Organism: Homo sapiens

Curated causal relations that act on it:
SMURF1 (E3 ubiquitin-protein ligase SMURF1) acts, with unknown effect, on [this protein] by ubiquitination.
  Evidence (PMID 20804422; in vitro): Recombinant proteins were used to profile substrate ubiquitination by the Smurf1 ubiquitin ligase on a global scale using protein microarrays. T Proteins ubiquitinated on the protein microarray were confirmed as potential substrates of the Smurf1 activity using an off chip in vitro ubiquitination assay.

Regulated entity: ANKRD13D
Identifier: Q6ZTN6
Protein name: Ankyrin repeat domain-containing protein 13D